erbb2 (ZFIN:ZDB-GENE-031118-121)
Organism: Danio rerio
Type: Gene Ontology causal activity model

Annotated activities:
- erbb2 acts causally upstream of or within neural crest cell migration [PMID 18599505]
- erbb2 acts causally upstream of or within fin regeneration [PMID 19133254]
- erbb2 acts causally upstream of or within cell migration involved in heart development [PMID 20978078]
- erbb2 acts causally upstream of or within epithelial to mesenchymal transition [PMID 19911055]
- erbb2 acts causally upstream of or within non-myelinated axon ensheathment [PMID 16875686]
- erbb2 acts causally upstream of or within myelination [PMID 15797019]
- erbb2 acts causally upstream of or within Schwann cell differentiation [PMID 16875686]
- erbb2 acts causally upstream of or within heart trabecula formation [PMID 20978078]
- erbb2 acts causally upstream of or within Schwann cell development [PMID 16875686]
- erbb2 acts causally upstream of or within posterior lateral line neuromast development [PMID 16875686]
- erbb2 acts causally upstream of or within cardiac myofibril assembly [PMID 25228389]
- erbb2 acts causally upstream of or within axonal fasciculation [PMID 16875686]
- erbb2 acts causally upstream of or within myelination of anterior lateral line nerve axons [PMID 16875686]
- erbb2 acts causally upstream of or within myelination of posterior lateral line nerve axons [PMID 16875686]